Col6a1 mouse PMID:21037586
Organism: Mus musculus
Type: Gene Ontology causal activity model
Gene products: Col6a1

Activities:
1. activity of Col6a1 [PMID 21037586]
   occurs in: skeletal muscle [PMID 21037586]
   is causally upstream of or within gene expression [PMID 21037586]

2. activity of Col6a1 [PMID 21037586]
   is causally upstream of or within apoptotic process [PMID 21037586]

3. activity of Col6a1 [PMID 21037586]
   is causally upstream of or within organelle organization [PMID 21037586]

4. activity of Col6a1 [PMID 21037586]
   is causally upstream of or within skeletal muscle fiber development [PMID 21037586]

5. activity of Col6a1 [PMID 21037586]
   is causally upstream of or within autophagy [PMID 21037586]

6. activity of Col6a1 [PMID 21037586]
   is causally upstream of or within response to xenobiotic stimulus [PMID 21037586]